# HBP1 (HMG-box transcription factor 1)

Organism: Homo sapiens
Source: CollecTRI2
Regulator class: DNA-binding transcription factor
Content: signed links from curated resources and from text mining of abstracts (ExTRI2); counts in brackets are statements of an increase or a decrease

Activated targets (21):
- PIM1 (Pim-1 proto-oncogene, serine/threonine kinase): ExTRI2; PMID 28348080
- RUNX1 (RUNX family transcription factor 1): ExTRI2, TFactS, DoRothEA_A (2 up, 0 down); PMID 16179914
- FASLG (Fas ligand): ExTRI2, TFactS (2 up, 0 down); PMID 16179914
- CDKN2A (cyclin dependent kinase inhibitor 2A): ExTRI2, TFactS, NTNU Curated (15 up, 1 down); PMID 20581871, 23249948, 21967847, 32964956, 28348080, 30683982, 29367693
- IL6 (interleukin 6): ExTRI2; PMID 32964956
- ANXA5 (annexin A5): ExTRI2; PMID 16179914
- H1-5 (H1.5 linker histone, cluster member): TFactS; PMID 10958660
- MMP3 (matrix metallopeptidase 3): ExTRI2; PMID 32964956
- TIMP3 (TIMP metallopeptidase inhibitor 3): ExTRI2; PMID 37414199
- JUNB (JunB proto-oncogene, AP-1 transcription factor subunit): ExTRI2, TFactS; PMID 16179914
- MYH10 (myosin heavy chain 10): ExTRI2; PMID 33888868
- GSN (gelsolin): ExTRI2; PMID 35941115
- CDK6 (cyclin dependent kinase 6): ExTRI2; PMID 29367693
- H1-0 (H1.0 linker histone): GEREDB; PMID 10958660
- HSD17B10 (hydroxysteroid 17-beta dehydrogenase 10): ExTRI2; PMID 16210625
- CDK4 (cyclin dependent kinase 4): ExTRI2; PMID 29367693
- MPO (myeloperoxidase): ExTRI2, GEREDB (3 up, 0 down); PMID 11368363
- GATA1 (GATA binding protein 1): ExTRI2, TFactS; PMID 16179914
- TNF (tumor necrosis factor): ExTRI2; PMID 32964956
- TH (tyrosine hydroxylase): ExTRI2; PMID 12428766
- CEBPA (CCAAT enhancer binding protein alpha): ExTRI2, TFactS (2 up, 0 down); PMID 16179914, 29030964

Repressed targets (27):
- ACAN (aggrecan): ExTRI2; PMID 32964956
- AFP (alpha fetoprotein): ExTRI2 (0 up, 5 down); PMID 33794968
- CASP3 (caspase 3): ExTRI2; PMID 33794968
- CCND1 (cyclin D1): ExTRI2, TFactS, GEREDB, NTNU Curated (1 up, 6 down); PMID 16179914, 11500377, 15024088, 29367693, 30683982
- CCND3 (cyclin D3): ExTRI2, TFactS (1 up, 1 down); PMID 16179914, 29367693
- CCNE1 (cyclin E1): TFactS; PMID 16179914
- CDKN1A (cyclin dependent kinase inhibitor 1A): ExTRI2, TRRUST, TFactS (5 up, 4 down); PMID 10030670, 27129219, 30683982, 16179914
- CTNNB1 (catenin beta 1): ExTRI2 (0 up, 3 down); PMID 24895061
- DNMT1 (DNA methyltransferase 1): ExTRI2, TRRUST (0 up, 5 down); PMID 23249948, 28348080, 30816344
- EZH2 (enhancer of zeste 2 polycomb repressive complex 2 subunit): ExTRI2 (0 up, 2 down); PMID 30816344, 27129219
- FGL2 (fibrinogen like 2): ExTRI2; PMID 30619295
- IGF1 (insulin like growth factor 1): ExTRI2; PMID 36326689
- IGFBP1 (insulin like growth factor binding protein 1): ExTRI2 (2 up, 1 down); PMID 36326689
- MIF (macrophage migration inhibitory factor): ExTRI2, TRRUST, TFactS, GEREDB, DoRothEA_A (1 up, 11 down); PMID 20383199, 28935967, 34013373
- MIR96 (microRNA 96): ExTRI2; PMID 24931370
- MMP13 (matrix metallopeptidase 13): ExTRI2 (0 up, 3 down); PMID 30191992
- MMP9 (matrix metallopeptidase 9): ExTRI2; PMID 33794968
- MYB (MYB proto-oncogene, transcription factor): ExTRI2, TFactS; PMID 16179914
- MYC (MYC proto-oncogene, bHLH transcription factor): ExTRI2, TFactS, GEREDB (0 up, 5 down); PMID 16179914, 9030690, 15024088, 20008325, 16495219
- MYCN (MYCN proto-oncogene, bHLH transcription factor): ExTRI2 (0 up, 2 down); PMID 15024088, 9030690
- MYOD1 (myogenic differentiation 1): ExTRI2 (1 up, 4 down); PMID 9671483
- MYOG (myogenin): ExTRI2 (0 up, 2 down); PMID 9671483
- NCF1 (neutrophil cytosolic factor 1): ExTRI2, TRRUST, TFactS, GOA, SIGNOR, DoRothEA_A (0 up, 13 down); PMID 15024088, 18258815
- NCF1C (neutrophil cytosolic factor 1C (pseudogene)): NTNU Curated (0 up, 2 down); PMID 15024088
- PRDM9 (PR/SET domain 9): ExTRI2; PMID 30816344
- SPI1 (Spi-1 proto-oncogene): ExTRI2, TFactS; PMID 16179914
- UHRF1 (ubiquitin like with PHD and ring finger domains 1): ExTRI2; PMID 37406020

Targets with no sign in the literature, given a positive sign by the database's default rules (5):
- BAX (BCL2 associated X, apoptosis regulator): ExTRI2; PMID 28348080
- CDKN3 (cyclin dependent kinase inhibitor 3): ExTRI2; PMID 20581871
- IL9 (interleukin 9): ExTRI2; PMID 19608974
- NSFL1C (NSFL1 cofactor): ExTRI2; PMID 19608974
- SSRP1 (structure specific recognition protein 1): ExTRI2; PMID 10958660
